One subsystem of iB21_1397, a genome-scale metabolic model of Escherichia coli BL21(DE3): 26 reactions and 22 genes.

reaction | equation | compartment | EC | gene rule | PMID
Aspartate carbamoyltransferase | L-Aspartate + Carbamoyl phosphate => N-Carbamoyl-L-aspartate + H+ + Phosphate | cytosol | 2.1.3.2 | (pyrI [B21_04076] and pyrB [B21_04077]) or pyrB [B21_04077] | -
Dihydroorotase | (S)-Dihydroorotate + H2O <=> N-Carbamoyl-L-aspartate + H+ | cytosol | 3.5.2.3 | pyrC [B21_01066] | -
CTP synthase (glutamine) | ATP + L-Glutamine + H2O + UTP => ADP + CTP + L-Glutamate + 2 H+ + Phosphate | cytosol | 6.3.4.2 | pyrG [B21_02587] | -
Dihydoorotic acid dehydrogenase (quinone8) | (S)-Dihydroorotate + Ubiquinone-8 => Orotate + Ubiquinol-8 | cytosol | - | pyrD [B21_00956] | -
Orotate phosphoribosyltransferase | Orotidine 5'-phosphate + Diphosphate <=> Orotate + 5-Phospho-alpha-D-ribose 1-diphosphate | cytosol | 2.4.2.10 | pyrE [B21_03451] | -
Glutamine phosphoribosyldiphosphate amidotransferase | L-Glutamine + H2O + 5-Phospho-alpha-D-ribose 1-diphosphate => L-Glutamate + Diphosphate + 5-Phospho-beta-D-ribosylamine | cytosol | 2.4.2.14 | purF [B21_02197] | -
Phosphoribosylglycinamide synthase | ATP + Glycine + 5-Phospho-beta-D-ribosylamine <=> ADP + N1-(5-Phospho-D-ribosyl)glycinamide + H+ + Phosphate | cytosol | 6.3.4.13 | purD [B21_03835] | -
Phosphoribosylglycinamide formyltransferase | 10-Formyltetrahydrofolate + N1-(5-Phospho-D-ribosyl)glycinamide <=> N2-Formyl-N1-(5-phospho-D-ribosyl)glycinamide + H+ + 5,6,7,8-Tetrahydrofolate | cytosol | 2.1.2.2 | purN [B21_02354] | -
Phosphoribosylformylglycinamidine synthase | ATP + N2-Formyl-N1-(5-phospho-D-ribosyl)glycinamide + L-Glutamine + H2O => ADP + 2-(Formamido)-N1-(5-phospho-D-ribosyl)acetamidine + L-Glutamate + H+ + Phosphate | cytosol | 6.3.5.3 | purL [B21_02413] | -
Phosphoribosylaminoimidazole synthase | ATP + 2-(Formamido)-N1-(5-phospho-D-ribosyl)acetamidine => ADP + 5-amino-1-(5-phospho-D-ribosyl)imidazole + 2 H+ + Phosphate | cytosol | 6.3.3.1 | purM [B21_02353] | -
Phosphoribosylaminoimidazole carboxylase | 5-amino-1-(5-phospho-D-ribosyl)imidazole + ATP + Bicarbonate => 5-phosphoribosyl-5-carboxyaminoimidazole + ADP + H+ + Phosphate | cytosol | 6.3.4.18 | purK [B21_00477] | -
Phosphoribosylaminoimidazole carboxylase (mutase rxn) | 5-amino-1-(5-phospho-D-ribosyl)imidazole-4-carboxylate <=> 5-phosphoribosyl-5-carboxyaminoimidazole | cytosol | 5.4.99.18 | purE [B21_00478] | -
Phosphoribosylaminoimidazolecarboxamide formyltransferase | 10-Formyltetrahydrofolate + 5-Amino-1-(5-Phospho-D-ribosyl)imidazole-4-carboxamide <=> 5-Formamido-1-(5-phospho-D-ribosyl)imidazole-4-carboxamide + 5,6,7,8-Tetrahydrofolate | cytosol | 2.1.2.3 | purH [B21_03836] | -
IMP cyclohydrolase | H2O + IMP <=> 5-Formamido-1-(5-phospho-D-ribosyl)imidazole-4-carboxamide | cytosol | 2.1.2.3, 3.5.4.10 | purH [B21_03836] | -
GAR transformylase-T | ATP + Formate + N1-(5-Phospho-D-ribosyl)glycinamide => ADP + N2-Formyl-N1-(5-phospho-D-ribosyl)glycinamide + H+ + Phosphate | cytosol | 2.1.2.- | purT [B21_01808] | -
Dihydroorotic acid (menaquinone-8) | (S)-Dihydroorotate + Menaquinone 8 => Menaquinol 8 + Orotate | cytosol | - | pyrD [B21_00956] | -
Orotidine-5'-phosphate decarboxylase | H+ + Orotidine 5'-phosphate => CO2 + UMP | cytosol | 4.1.1.23 | pyrF [B21_01269] | -
Phosphoribosylaminoimidazolesuccinocarboxamide synthase | 5-amino-1-(5-phospho-D-ribosyl)imidazole-4-carboxylate + L-Aspartate + ATP => (S)-2-[5-Amino-1-(5-phospho-D-ribosyl)imidazole-4-carboxamido]succinate + ADP + H+ + Phosphate | cytosol | 6.3.2.6 | purC [B21_02330] | -
Adenylosuccinate lyase | (S)-2-[5-Amino-1-(5-phospho-D-ribosyl)imidazole-4-carboxamido]succinate <=> 5-Amino-1-(5-Phospho-D-ribosyl)imidazole-4-carboxamide + Fumarate | cytosol | 4.3.2.2 | purB [B21_01137] | -
Adenylsuccinate lyase | N6-(1,2-Dicarboxyethyl)-AMP <=> AMP + Fumarate | cytosol | 4.3.2.2 | purB [B21_01137] | -
Fumarate dependent DHORD | (S)-Dihydroorotate + Fumarate => Orotate + Succinate | cytosol | 1.3.98.1 | - | -
Phosphoribosylaminoimidazolesuccinocarboxamide synthase | 5-amino-1-(5-phospho-D-ribosyl)imidazole-4-carboxylate + L-Aspartate + ATP <=> (S)-2-[5-Amino-1-(5-phospho-D-ribosyl)imidazole-4-carboxamido]succinate + ADP + H+ + Phosphate | cytosol | 6.3.2.6 | purC [B21_02330] | -
Adenylosuccinate synthase | L-Aspartate + GTP + IMP => N6-(1,2-Dicarboxyethyl)-AMP + GDP + 2 H+ + Phosphate | cytosol | 6.3.4.4 | purA [B21_04006] | -
IMP dehydrogenase | H2O + IMP + Nicotinamide adenine dinucleotide => H+ + Nicotinamide adenine dinucleotide - reduced + Xanthosine 5'-phosphate | cytosol | 1.1.1.205 | guaB [B21_02362] | -
GMP synthase | ATP + L-Glutamine + H2O + Xanthosine 5'-phosphate => AMP + L-Glutamate + GMP + 2 H+ + Diphosphate | cytosol | 6.3.5.2 | guaA [B21_02361] | -
GMP reductase | GMP + 2 H+ + Nicotinamide adenine dinucleotide phosphate - reduced => IMP + Nicotinamide adenine dinucleotide phosphate + Ammonium | cytosol | 1.7.1.7 | guaC [B21_00103] | -

Subsystem: Purine and Pyrimidine Biosynthesis